MNXR199499: L-arabinose isomerase

Reaction: D-tagatopyranose = alpha-D-galactose
Mass and charge balanced.
Compounds:
- D-tagatopyranose (MNXM1364099; chebi:4249), C6H12O6, charge 0, SMILES OCC1(O)OC[C@@H](O)[C@H](O)[C@@H]1O
- alpha-D-galactose (MNXM1364486; chebi:28061), C6H12O6, charge 0, SMILES OC[C@H]1O[C@H](O)[C@H](O)[C@@H](O)[C@H]1O
EC numbers: 5.3.1.4 (L-arabinose isomerase)

The same reaction in each source database:
- MetaCyc RXN-22738: alpha-D-galactopyranose <=> D-tagatopyranose
